# ymfED

Organism: Escherichia coli K-12 MG1655
Source: RegulonDB 14.5
Location: 1196867-1198237, reverse strand
Promoter sequences: the transcription start is the capital letter

Genes in order:
1. ymfE (b1138): e14 prophage; uncharacterized protein YmfE
2. ymfD (b1137): e14 prophage; putative SAM-dependent methyltransferase YmfD

Transcription units:
- ymfE, ymfD. Weak evidence.
